Regulon: Crp regulon
Species: Bifidobacterium longum NCC2705
Database: RegPrecise 3
Biological process: Tricarboxylic acid cycle; Energy metabolism
Regulator family: CRP
Regulator locus tag: BL1216
Regulog: Crp - Bifidobacteriaceae
Regulator type: Transcription factor
Size: 12 genes in 8 operons
Method: comparative genomics reconstruction; positions are relative to the first gene's start codon

Regulated operons:
- pflB-pflA. Site: CAATGTGAGATAGCTCACTCCC at -75 (score 5.2). Genes: pflB (BL0951): Pyruvate formate-lyase (EC 2.3.1.54); pflA (BL0950): Pyruvate formate-lyase activating enzyme (EC 1.97.1.4).
- BL0613. Site: CGATGTGAGAAAGCTCATAGCT at -290 (score 4.4). Genes: BL0613: Major facilitator superfamily, general substrate transporter.
- nox. Site: TAACGTGATCTTCCTCACATTT at -105 (score 4.8). Genes: nox (BL1266): Uncharacterized NAD(FAD)-dependent dehydrogenase.
- nrdH-nrdI-nrdE. Site: AAATGTGAACAATGCCACATGT at -162 (score 5.1). Genes: nrdH (BL0668): Glutaredoxin-like protein NrdH, required for reduction of Ribonucleotide reductase class Ib; nrdI (BL0669): Ribonucleotide reduction protein NrdI; nrdE (BL0670): Ribonucleotide reductase of class Ib (aerobic), alpha subunit (EC 1.17.4.1).
- ilvC2. Site: AATAGTGACCTAGCTCACGTTG at -163 (score 5.5). Genes: ilvC2 (BL0530): Ketol-acid reductoisomerase (EC 1.1.1.86).
- ldh. Site: TAACGTGATAAACATCACAGTA at -183 (score 5.4). Genes: ldh (BL1308): L-lactate dehydrogenase (EC 1.1.1.27).
- adh. Site: TATTGTGCCTCAGGTCACATAT at -149 (score 5.9). Genes: adh (BL1575): Alcohol dehydrogenase (EC 1.1.1.1); Acetaldehyde dehydrogenase (EC 1.2.1.10).
- ispD-pcp. Site: AGATGTGATGCAGTTCACGGAC at -50 (score 4.8). Genes: ispD (BL0324): 2-C-methyl-D-erythritol 4-phosphate cytidylyltransferase (EC 2.7.7.60); pcp (BL0323): Pyrrolidone-carboxylate peptidase (EC 3.4.19.3).
